Pathway figure: Traditional Chinese medicine in osteoporosis: from pathogenesis to potential activity
Paper: Traditional Chinese medicine in osteoporosis: from pathogenesis to potential activity. Gang Cao, et al. Front Pharmacol. 2024;15:1370900. PMC11019011, F3
Possible Homo sapiens genes, matched automatically to the figure's text: RHO, AXIN2, AXIN1, DACT1, CTNNB1, IGF1, IL18, IL6, RUNX2, DNMT3B

Caption: Role of the Wnt/β-catenin signaling pathway in osteoporosis. Interleukin, IL; insulin-like growth factor-1, IGF-1; lipoprotein receptor-related protein, LRP; disheveled, DVL; glycogen synthase kinase-3β, GSK-3β; DNA methyltransferase 3B, Dnmt3b; runt-related transcription factor 2, Runx2; forkhead box O, FoxO; dickkopf-1, DKK1; disheveled binding antagonist of beta-catenin 1, DACT1; and transforming growth factor-beta, TGF-β.
